Brd7 (MGI:MGI:1349766)
Organism: Mus musculus
Type: Gene Ontology causal activity model

Annotated activities:
- Brd7 has histone binding [sequence orthology: GO_REF:0000008]
- Brd7 acts causally upstream of or within regulation of transcription by RNA polymerase II [sequence orthology: GO_REF:0000008]
- Brd7 has protein binding; input Ptpn13 [physical interaction: PMID 10526152]
- Brd7 has transcription factor binding [sequence orthology: PMID 11025449]
Other statements:
- Brd7 (located in nucleus) [sequence orthology: PMID 11025449]
- Brd7 (part of SWI/SNF superfamily-type complex (part of heart)) [direct assay: PMID 24335282]